Organism: Homo sapiens
Source: miRTarBase
Content: experimentally tested microRNA to target interactions; genes are those of the organism named

Weak evidence from HITS-CLIP, PMID 19536157 (15):
- RAB31 (RAB31, member RAS oncogene family)
- FSCN1 (fascin actin-bundling protein 1)
- CLLU1-AS1 (CLLU1 antisense RNA 1)
- TIGIT (T cell immunoreceptor with Ig and ITIM domains)
- SRF (serum response factor)
- UBD (ubiquitin like modifier D)
- CDCA4 (cell division cycle associated 4)
- APOA5 (apolipoprotein A5)
- FAM229B (family with sequence similarity 229 member B)
- ZNF207 (zinc finger protein 207)
- PSME3 (proteasome activator subunit 3)
- IGF2 (insulin like growth factor 2)
- C3orf18 (chromosome 3 open reading frame 18)
- TRAF7 (TNF receptor associated factor 7)
- ITPA (inosine triphosphatase)

Weak evidence from HITS-CLIP, PMID 23313552 (8):
BCAS4, CNNM3, IER3IP1, NRIP1, PRY, PRY2, RNF115, SPRING1

Weak evidence from HITS-CLIP, PMID 23824327 (23):
APOB, ZNF324B, GFPT1, GJB1, TIMM8A, TRIP11, ZBTB21, KIAA1549, CALCOCO2, AMOTL2, JMY, ZMAT3, NRIP3, ZDHHC22, GABPB1, WDR3, MED18, MARVELD1, MVB12B, CCDC134, HNRNPK, DSN1, SURF6

Weak evidence from HITS-CLIP, PMID 27418678 (3):
JAKMIP2 GABPB2 SNAP47

Weak evidence from PAR-CLIP, PMID 20371350 (4):
IL36R, ZNF195, ZNF525, ZNF780A

Weak evidence from PAR-CLIP, PMID 21572407 (2):
- RUNX1T1 (RUNX1 partner transcriptional co-repressor 1)
- BCL2L15 (BCL2 like 15)

Weak evidence from PAR-CLIP, PMID 22012620 (10):
- ACKR5 (atypical chemokine receptor 5)
- GABRB3 (gamma-aminobutyric acid type A receptor subunit beta3)
- IPO7 (importin 7)
- KIFC1 (kinesin family member C1)
- MCUR1 (mitochondrial calcium uniporter regulator 1)
- ORMDL3 (ORMDL sphingolipid biosynthesis regulator 3)
- P2RY2 (purinergic receptor P2Y2)
- PGAP4 (post-GPI attachment to proteins GalNAc transferase 4)
- SLC5A2 (solute carrier family 5 member 2)
- TMOD2 (tropomodulin 2)

Weak evidence from PAR-CLIP, PMID 22100165 (1):
- HUNK (hormonally up-regulated Neu-associated kinase)

Weak evidence from PAR-CLIP, PMID 22291592 (2):
- AHCYL2 (adenosylhomocysteinase like 2)
- GATA6 (GATA binding protein 6)

Weak evidence from PAR-CLIP, PMID 23446348 (5):
- NPEPPS (aminopeptidase puromycin sensitive)
- BIRC5 (baculoviral IAP repeat containing 5)
- ELOVL5 (ELOVL fatty acid elongase 5)
- ZNF781 (zinc finger protein 781 (pseudogene))
- ZFP69B (ZFP69 zinc finger protein B)

Weak evidence from PAR-CLIP, PMID 23592263 (2):
- CELF1 (CUGBP Elav-like family member 1)
- HMGA1 (high mobility group AT-hook 1)

Weak evidence from PAR-CLIP, PMID 26701625 (7):
CDK16, FSTL1, KLF9, KMT2D, NPLOC4, SEMA6B, ZNF669

Weak evidence from PAR-CLIP, PMID 27292025 (5):
ABCF3, DUSP2, KDM6B, MRPL51, NECAB3

microRNA: hsa-miR-6862-3p
